Pathway: tetrahydrofolate interconversion
Organism: Leuconostoc mesenteroides subsp. mesenteroides (strain ATCC 8293 / DSM 20343 / BCRC 11652 / CCM 1803 / JCM 6124 / NCDO 523 / NBRC 100496 / NCIMB 8023 / NCTC 12954 / NRRL B-1118 / 37Y)

Class: One-carbon metabolism

Member: Formate--tetrahydrofolate ligase, gene fhs (LEUM_0701), UniProt Q03YB1, EC 6.3.4.3
  (6S)-5,6,7,8-tetrahydrofolate + formate + ATP = (6R)-10-formyltetrahydrofolate + ADP + phosphate [RHEA:20221]
  Evidence for the pathway: by sequence model
Member: Bifunctional protein FolD, gene folD (LEUM_0460), UniProt Q03YZ6, EC 1.5.1.5, 3.5.4.9
  (6R)-5,10-methylene-5,6,7,8-tetrahydrofolate + NADP(+) = (6R)-5,10-methenyltetrahydrofolate + NADPH [RHEA:22812]
  (6R)-5,10-methenyltetrahydrofolate + H2O = (6R)-10-formyltetrahydrofolate + H(+) [RHEA:23700]
  Function: Catalyzes the oxidation of 5,10-methylenetetrahydrofolate to 5,10-methenyltetrahydrofolate and then the hydrolysis of 5,10-methenyltetrahydrofolate to 10-formyltetrahydrofolate.
  Evidence for the pathway: by sequence model
Member: Serine hydroxymethyltransferase, gene glyA (LEUM_0788), UniProt Q03Y25, EC 2.1.2.1
  (6R)-5,10-methylene-5,6,7,8-tetrahydrofolate + glycine + H2O = (6S)-5,6,7,8-tetrahydrofolate + L-serine [RHEA:15481]
  Cofactors: pyridoxal 5'-phosphate
  Location: Cytoplasm
  Function: Catalyzes the reversible interconversion of serine and glycine with tetrahydrofolate (THF) serving as the one-carbon carrier. This reaction serves as the major source of one-carbon groups required for the biosynthesis of purines, thymidylate, methionine, and other important biomolecules. Also exhibits THF-independent aldolase activity toward beta-hydroxyamino acids, producing glycine and aldehydes, via a retro-aldol mechanism.
  Evidence for the pathway: by sequence model
